MNXR118639: tagaturonate epimerase

Reaction: keto-D-tagaturonate (MNXM728348) = keto-D-fructuronate (MNXM731184)
Mass and charge balanced.
EC numbers: 5.1.2.7 (tagaturonate epimerase)

The same reaction in each source database:
- MetaCyc RXN-14362: D-tagaturonate => D-fructuronate
- Rhea 51656: keto-D-tagaturonate = keto-D-fructuronate
- ModelSEED rxn44602: D-Tagaturonate = FRUCTURONATE
